Bezafibrate
Macaca fascicularis, Comparative Toxicogenomics Database, MeSH D001629

Bezafibrate results in increased expression of protein:
- APOA1, FGB (PMID 9869165)

Bezafibrate results in increased activity of protein:
- PPARA (PMID 9869165)

Bezafibrate results in decreased expression of protein:
- SERPINE1 (PMID 9012633)
